TTTY4C (Homo sapiens): relations recorded in Comparative Toxicogenomics Database

TTTY4C is affected by zoledronic acid [PMID 24714768].